A lipid-related gene of Mus musculus (LIPID MAPS Proteome Database).

GO function: 1-acylglycerol-3-phosphate O-acyltransferase activity (IEA)
GO process: epidermis development (IEA); phosphatidic acid biosynthetic process (IEA); positive regulation of cytokine production (IEA)
GO component: membrane (IEA)
Domains: 1-acyl-sn-glycerol-3-phosphate acyltransferase; Phospholipid/glycerol acyltransferase

Name of this entry: Agpat2, 1-acylglycerol-3-phosphate O-acyltransferase 2 (lysophosphatidic acid acyltransferase, beta) (Mus musculus).